Regulated operon: pucH
Organism: Bacillus subtilis 168
Source: DBTBS 4.1

Genes
Genes Synonyms Direction Genome position Function COG ID
pucH yunH - 3327247..3328587 COG0044F

Operon evidence: Genome analysis
Reference: Beier L, et al. (2002)

Promoters

Binding factor Regulation Location Absolute position Binding seq.(cis-element) Experimental evidence
PucR Positive -92:-52 3328706..3328746 TCTATAAAAACATTGGTTAAGGTGAATAATTTTCAATAGGA Beier L, et al. (2002): DP
SigA Promoter -39:+5 3328650..3328693 TTGCTGATGTAATACGATCATAGTAGCAGTAAACTGTTGAAAAT Beier L, et al. (2002): PE HM

Terminator

Terminator sequence Absolute position Position from stop codon Free energy [kcal/mol] Downstream of
GTAAGCCCGGCGGATTTTACCGCCGGGTTTTTTGATTTCCTC
     >>>>>>>>      <<<<<<<<
3327224..3327245
2..23
-18.2
pucH
